10'-apo-beta-carotenal (Homo sapiens): relations recorded in HumanCyc
Pathway Commons derived these pairs by rule from the database's reactions. Any PMIDs belong to those reactions, and may not test the pair.

10'-apo-beta-carotenal is produced from beta-carotene [PMID 21106934, 24106281].